Reaction: FAD + Lauroyl-CoA <-> FADH2 + 2-trans-Dodecenoyl-CoA (SABIO-RK)

Homo sapiens: long-chain-acyl-CoA dehydrogenase (EC 1.3.8.8), ACADM (P11310). Source: Purification and properties of short chain acyl-CoA, medium chain acyl-CoA, and isovaleryl-CoA dehydrogenases from human liver (PMID 3597357).
  Lauroyl-CoA + FAD => 2-trans-Dodecenoyl-CoA + FADH2; tissue liver; activated by Phenazine methosulfate
  FAD + Lauroyl-CoA => 2-trans-Dodecenoyl-CoA + FADH2; tissue liver; activated by Electron-transferring flavoprotein
  Lauroyl-CoA + FAD => FADH2 + 2-trans-Dodecenoyl-CoA; tissue liver; activated by Phenazine methosulfate; pH 8, 32 °C; kcat/Km(Lauroyl-CoA) 1.28e+06 M^-1 s^-1, concentration(Lauroyl-CoA) 0.0001 M, concentration(unknown compound) 0.004 to 0.01 mg/ml, concentration(Phenazine methosulfate) 0.003 M, kcat 11.9 s^-1, concentration(FAD) 0.0001 M, Km(Lauroyl-CoA) 9.3e-06 M
Rattus norvegicus: long-chain-acyl-CoA dehydrogenase (EC 1.3.8.8), Acadm (P08503). Source: Purification and characterization of short-chain, medium-chain, and long-chain acyl-CoA dehydrogenases from rat liver mitochondria. Isolation of the holo- and apoenzymes and conversion of the apoenzyme to the holoenzyme (PMID 3968063).
  FAD + Lauroyl-CoA => 2-trans-Dodecenoyl-CoA + FADH2; tissue liver; activated by Phenazine methosulfate; pH 8, 32 °C; concentration(Lauroyl-CoA) 0.0001 M, concentration(unknown compound) 0.002 to 0.02 mg/ml, kcat 11.7 s^-1, kcat/Km(Lauroyl-CoA) 2.05e+06 M^-1 s^-1, Km(Lauroyl-CoA) 5.7e-06 M, concentration(Phenazine methosulfate) 0.003 M, concentration(FAD) 0.0001 M
Rattus norvegicus: long-chain-acyl-CoA dehydrogenase (EC 1.3.8.8), Acadl (P15650). Source: Purification and characterization of short-chain, medium-chain, and long-chain acyl-CoA dehydrogenases from rat liver mitochondria. Isolation of the holo- and apoenzymes and conversion of the apoenzyme to the holoenzyme (PMID 3968063).
  Lauroyl-CoA + FAD => FADH2 + 2-trans-Dodecenoyl-CoA; tissue liver; activated by Phenazine methosulfate; pH 8, 32 °C; kcat 5.4 s^-1, concentration(Phenazine methosulfate) 0.003 M, concentration(Lauroyl-CoA) 0.0001 M, concentration(unknown compound) 0.002 to 0.02 mg/ml, kcat/Km(Lauroyl-CoA) 6e+05 M^-1 s^-1, Km(Lauroyl-CoA) 9e-06 M, concentration(FAD) 0.0001 M